MNXR171842: NADH-dependent peroxiredoxin

Reaction: NADH (MNXM10) + a hydroperoxide (MNXM3335) = an alcohol + NAD(+) (MNXM8) + H2O (WATER)
Not balanced or not checked.
Compounds:
- NADH (MNXM10; chebi:57945), C21H27N7O14P2, charge -2, SMILES NC(=O)C1=CN([C@@H]2O[C@H](COP(=O)([O-])OP(=O)([O-])OC[C@H]3O[C@@H](N4C=NC5=C4N=CN=C5N)[C@H](O)[C@@H]3O)[C@@H](O)[C@H]2O)C=CC1
- a hydroperoxide (MNXM3335; chebi:35924), H4O2*, charge 0, SMILES [H]OO[*]([H])([H])[H]
- an alcohol (named as in the source reaction)
- NAD(+) (MNXM8; chebi:57540), C21H26N7O14P2, charge -1, SMILES NC(=O)C1=CC=C[N+]([C@@H]2O[C@H](COP(=O)([O-])OP(=O)([O-])OC[C@H]3O[C@@H](N4C=NC5=C4N=CN=C5N)[C@H](O)[C@@H]3O)[C@@H](O)[C@H]2O)=C1
- H2O (WATER; mnx:WATER), H2O, charge 0, SMILES [H]O[H]
EC numbers: 1.11.1.26 (NADH-dependent peroxiredoxin)

The same reaction in each source database:
- Rhea 62628: a hydroperoxide + NADH + H(+) = an alcohol + NAD(+) + H2O
